One subsystem of Sco-GEM, a genome-scale metabolic model of Streptomyces coelicolor A3(2): 2 reactions and 1 gene.
The model file names no subsystems; reactions are grouped by the subsystem or pathway that their identifiers have in BiGG, VMH, KEGG or MetaCyc, so a group may be only a fragment of its pathway.

1. dTDP-2,6-dideoxy-D-glycero-hex-2-enos-4-ulose reductase
   dTDP-2,6-dideoxy-D-glycero-hex-2-enos-4-ulose + H+ → dTDP-3,4-didehydro-2,6-dideoxy-alpha-D-glucose  (cytoplasm)

2. dTDP-3,4-diketo-2,6-dideoxy-D-glucose 3-ketoreductase;dTDP-2,6-dideoxy-D-glycero-hex-2-enos-4-ulose 3-ketoreductase;dTDP-3,4-didehydro-2,6-dideoxy-alpha-D-glucose reductase, EC 1.1.1.384
   dTDP-3,4-didehydro-2,6-dideoxy-alpha-D-glucose + H+ + NADPH → dTDP-4-dehydro-2,6-dideoxy-alpha-D-threo-hexopyranose + NADP+  (cytoplasm)
   Genes: G_SCO2285 [SCO2285]

Subsystem: dTDP-D-forosamine biosynthesis